# ytlI

Organism: Bacillus subtilis 168
Source: DBTBS 4.1

Genes
Genes Synonyms Direction Genome position Function COG ID
ytlI
+ 3008938..3009864 COG0583K

Operon evidence: Genome analysis; downstream gene is on the opposite strand
Reference: Lapidus A, et al. (1997), Genbank AF008220
Comments: The terminator listed in Genbank and SubtiList lacks a T-stretch

Promoters

Binding factor Regulation Location Absolute position Binding seq.(cis-element) Experimental evidence
YjbD Negative ND ND ND Erwin KN, et al. (2005): PE RG DB
YrzC Negative -60:-10 3008800..3008850 TTCACAAAATATATAATTCCTATTTGTTTACTAAGCTTTTATTGTTTATAC Burguiere P, et al. (2005): DP
Even S, et al. (2006): GS FT AR
SigA Negative -54:+20 3008806..3008879 AAATATATAATTCCTATTTGTTTACTAAGCTTTTATTGTTTATACTATAAAGCATACTCTGATCTTTGACTAAT Burguiere P, et al. (2005): PE
SigA Promoter -51:+23 3008806..3008879 AAATATATAATTCCTATTTGTTTACTAAGCTTTTATTGTTTATACTATAAAGCATACTCTGATCTTTGACTAAT Erwin KN, et al. (2005): PE

Terminator

No Data
